Curated chemical-gene interactions, Comparative Toxicogenomics Database
Organism: Mus musculus

The compound results in increased expression of mRNA:
- Csf3 (PMID 9226180)

The compound results in increased expression of protein:
- Csf3 (PMID 9226180)

Effects on cell and tissue processes:
- the compound results in increased positive regulation of granulocyte colony-stimulating factor production, in Serum (PMID 9226180)
- the compound results in increased positive regulation of granulocyte colony-stimulating factor production, in Bone Marrow (PMID 9226180)
- the compound results in increased positive regulation of neutrophil differentiation, in Bone Marrow (PMID 9226180)

Compound: SCH 14988 (MeSH C107087)
